Equation: pyridoxine 5'-phosphate + H2O = pyridoxine + phosphate
Left side:
- pyridoxine 5'-phosphate [pyridoxine 5'-phosphate(2−)]: CHEBI:58589; formula C8H10NO6P, charge -2; SMILES Cc1ncc(COP(=O)([O-])[O-])c(CO)c1O
- H2O [water]: CHEBI:15377; formula H2O, charge 0; SMILES O
Right side:
- pyridoxine: CHEBI:16709; formula C8H11NO3, charge 0; SMILES Cc1ncc(CO)c(CO)c1O
- phosphate [hydrogenphosphate]: CHEBI:43474; formula HO4P, charge -2; SMILES O=P([O-])([O-])O
Reaction SMILES (left to right): CC1=C(O)C(CO)=C(COP(=O)([O-])[O-])C=N1.[H]O[H]>>CC1=C(O)C(CO)=C(CO)C=N1.O=P([O-])([O-])O
Status: approved, chemically balanced.

Enzymes curated in Swiss-Prot (6 proteins, 6 organisms):
- Escherichia coli (strain K12): yigL (P27848; physiological direction left-to-right; experimental; PMID:39133002)
- Homo sapiens (Human): PDXP (Q96GD0; physiological direction left-to-right; experimental; PMID:14522954, PMID:8132548)
- Bos taurus (Bovine): PDXP (Q3ZBF9; physiological direction left-to-right; by similarity)
- Escherichia coli O157:H7: yigL (Q8X8L6; physiological direction left-to-right; by similarity)
- Mus musculus (Mouse): Pdxp (P60487; physiological direction left-to-right; by similarity)
- Rattus norvegicus (Rat): Pdxp (Q8VD52; physiological direction left-to-right; by similarity)

Literature: PMID:14522954, PMID:39133002

Enzyme classification: EC 3.1.3.74, pyridoxal phosphatase
Cross-references: EcoCyc RXN-14181; MetaCyc RXN-14181; KEGG R01911
Rhea entry RHEA:25112.
